RGS proteins in the regulation of GPCR, PTH, and Wnt signaling pathways during bone remodeling
Role of regulator of G protein signaling proteins in bone. David Keinan, et al. Front Biosci (Landmark Ed). ;19:634-648. PMC3966557, F1

RGS proteins in the regulation of GPCR, PTH, and Wnt signaling pathways during bone remodeling. Binding of Wnt to the FZD receptor induces β-catenin accumulation, which translocates to the nucleus to activate target gene transcription, which is important for osteoblast differentiation. Axin2, a member of the RGS family, is found to form a stable complex with β-catenin to prevent its activation without Wnt. In osteoblasts, binding of PTH to its G-protein-coupled receptor (PTHR/PTHrPR) induces the expression of RGS proteins such as RGS2 and RGS5 via activation of the cAMP/PKA- pathway. RGS2 predominately binds to the Gq-subunit of the G-protein complex and inhibits activation of the PKC/Ca2+ dependent signaling cascade, which is involved in osteoblast differentiation. RGS5 likely regulates osteoblast differentiation through the regulation of PTH levels. In osteoclasts, PKC/Ca2+-induced NFATc1 is crucial for osteoclast differentiation. PLC is suggested to regulate the NFATc1 expression through IP3/DAG. RGS10 and RGS12 regulate the activity of Gαq and Gαi/o to activate PLC, which is critical for calcium oscillation and the activation of NFATc1. NFATc1 activation leads to osteoclast differentiation. RGS18 negatively regulates osteoclast differentiation through acidosis-induced osteoclastogenic OGR1/NFAT signaling pathway.

Automatic matches of the figure's words to Homo sapiens gene names (unchecked): PTH, CASR, RGS18, RGS12, AXIN2, RGS2, RGS10, RGS5, CTNNB1, NFATC1
